Tolterodine tartrate (JAN/USP)
KEGG drug D01148
Also called: Detrol (TN); Detrusitol (TN)

## Properties
- Formula: C22H31NO. C4H6O6
- Exact mass: 475.2570
- Mol weight: 475.57

## Efficacy
- Overactive bladder agent, Muscarinic acetylcholine receptor antagonist

## Targets
- CHRM3

## Pathways of the targets
- Calcium signaling pathway (hsa04020)
- Neuroactive ligand-receptor interaction (hsa04080)
- Cholinergic synapse (hsa04725)

## Metabolism
- Enzyme: CYP2D6, CYP3A4

## Class
- Neuropsychiatric agent
- DG01491  Muscarinic cholinergic receptor antagonist
- Metabolizing enzyme substrate
- DG01644  CYP2D6 substrate
- DG01633  CYP3A/CYP3A4 substrate
- DG02913  CYP3A4 substrate

## Products
- TOLTERODINE TARTRATE (A-S Medication Solutions), TOLTERODINE TARTRATE (ANI Pharmaceuticals), TOLTERODINE TARTRATE (Ajanta Pharma USA), TOLTERODINE TARTRATE (American Health Packaging), TOLTERODINE TARTRATE (Camber Pharmaceuticals), TOLTERODINE TARTRATE (Camber Pharmaceuticals), TOLTERODINE TARTRATE (Golden State Medical Supply), TOLTERODINE TARTRATE (Macleods Pharmaceuticals Limited), TOLTERODINE TARTRATE (Major Pharmaceuticals), TOLTERODINE TARTRATE (Mylan Pharmaceuticals), TOLTERODINE TARTRATE (Proficient Rx LP), TOLTERODINE TARTRATE (Rising Pharma Holdings), TOLTERODINE TARTRATE (Slate Run Pharmaceuticals), TOLTERODINE TARTRATE (Teva Pharmaceuticals USA), TOLTERODINE TARTRATE (Teva Pharmaceuticals USA), TOLTERODINE TARTRATE (Torrent Pharmaceuticals Limited), TOLTERODINE TARTRATE (Unichem Pharmaceuticals (USA)), TOLTERODINE TARTRATE (Unichem Pharmaceuticals (USA)), TOLTERODINE TARTRATE EXTENDED RELEASE (Mylan Pharmaceuticals)

## Classification
- Anatomical Therapeutic Chemical (ATC) classification > G GENITO URINARY SYSTEM AND SEX HORMONES > G04 UROLOGICALS > G04B UROLOGICALS > G04BD Drugs for urinary frequency and incontinence > G04BD07 Tolterodine
- USP drug classification > Genitourinary Agents > Antispasmodics, Urinary > Cholinergic Muscarinic Antagonists > Tolterodine
- Drug groups > Neuropsychiatric agent > DG01491  Muscarinic cholinergic receptor antagonist > DG00480  Tolterodine
- Drug groups > Metabolizing enzyme substrate > DG01644  CYP2D6 substrate > DG00480  Tolterodine
- Drug groups > Metabolizing enzyme substrate > DG01633  CYP3A/CYP3A4 substrate > DG02913  CYP3A4 substrate > DG00480  Tolterodine
- Target-based classification of drugs > G Protein-coupled receptors > Rhodopsin family > Acetylcholine (muscarinic) > CHRM3
- New drug approvals in Japan [br08318.html] > Drugs with new active ingredients
- Drug metabolizing enzymes and transporters [br08309.html] > Drug metabolizing enzymes
- Pharmacogenomic biomarkers [br08341.html] > Polymorphisms and mutations affecting drug response

## Comment
- Treatment of urinary incontinence
- ATC code: G04BD07
- Chemical structure group: DG00480
- Product (DG00480): D01148<US>

## Cross-references
- CAS: 124937-52-6
- PubChem: 7848211
- ChEBI: 32245
- LigandBox: D01148
- NIKKAJI: J1.208.248G
